CadR-PbrR - Desulfovibrionales
Desulfovibrionales, RegPrecise 3

Biological process: Lead resistance; Cadmium resistance
Effector: Lead ion, (Pb2+); Cadmium, ion (Cd2+)
Regulator family: MerR
Regulator type: Transcription factor
Regulation mode: activator
Genomes: Desulfovibrio piger ATCC 29098 (1 genes); Desulfovibrio magneticus RS-1 (1 genes)
Most common sites: ACCCTATAGCGACTATAGGCC, ACCCTGGAGTTGCTCCAAGGT

Regulated gene orthologs, most conserved first:
- cadA (Lead, cadmium, zinc and mercury transporting ATPase (EC 3.6.3.3)): 2 of 2 genomes (DESPIG_01843, DMR_12750)
